Complex: Tim8p/Tim13p complex
Organism: Saccharomyces cerevisiae S288C
Source: CYC2008 curated catalogue

Subunits:
1. TIM13
2. TIM8

Method: Reconstituted Complex
References: PMID 12221072